Straboviridae baseplate hub assembly protein Gp51
KEGG ortholog K26793
Symbol: gp51

[Pathways]
  Virion - Bacteriophages T4 and T7 (map03259)

[Functional classification]
  KEGG Orthology (KO) > Brite Hierarchies > Viral protein families > Viral proteins
  Viral proteins > dsDNA viruses (phages) > Escherichia phage

[References]
  Gruidl ME et al. Two bacteriophage T4 base plate genes (25 and 26) and the DNA repair gene uvsY belong to spatially and temporally overlapping transcription units. Virology 184:359-69 (1991) PMID:1871975
  Leiman PG et al. Morphogenesis of the T4 tail and tail fibers. Virol J 7:355 (2010) doi:10.1186/1743-422X-7-355
